renalase
Rhea reaction RHEA:40395

Enzyme classification: EC 1.6.3.5, renalase
Equation: 1,2-dihydro-beta-NAD + O2 + H(+) = H2O2 + NAD(+)
Left side:
- 1,2-dihydro-beta-NAD [2-hydro-β-NAD(2−)]: CHEBI:88138; formula C21H27N7O14P2, charge -2; SMILES NC(=O)C1=CC=CN([C@@H]2O[C@H](COP(=O)([O-])OP(=O)([O-])OC[C@H]3O[C@@H](n4cnc5c(N)ncnc54)[C@H](O)[C@@H]3O)[C@@H](O)[C@H]2O)C1
- O2 [dioxygen]: CHEBI:15379; formula O2, charge 0; SMILES O=O
- H(+) [hydron]: CHEBI:15378; formula H, charge 1; SMILES [H+]
Right side:
- H2O2 [hydrogen peroxide]: CHEBI:16240; formula H2O2, charge 0; SMILES OO
- NAD(+) [NAD(1−)]: CHEBI:57540; formula C21H26N7O14P2, charge -1; SMILES NC(=O)c1ccc[n+]([C@@H]2O[C@H](COP(=O)([O-])OP(=O)([O-])OC[C@H]3O[C@@H](n4cnc5c(N)ncnc54)[C@H](O)[C@@H]3O)[C@@H](O)[C@H]2O)c1
Reaction SMILES (left to right): NC(=O)C1=CC=CN([C@@H]2O[C@H](COP(=O)([O-])OP(=O)([O-])OC[C@H]3O[C@@H](N4C=NC5=C4N=CN=C5N)[C@H](O)[C@@H]3O)[C@@H](O)[C@H]2O)C1.O=O.[H+]>>[H]OO[H].NC(=O)C1=CC=C[N+]([C@@H]2O[C@H](COP(=O)([O-])OP(=O)([O-])OC[C@H]3O[C@@H](N4C=NC5=C4N=CN=C5N)[C@H](O)[C@@H]3O)[C@@H](O)[C@H]2O)=C1
Status: approved, chemically balanced.
Cross-references: KEGG R11504; MetaCyc RXN-16775

Enzymes curated in Swiss-Prot (5 proteins, 5 organisms):
- Homo sapiens (Human): RNLS, Renalase (Q5VYX0; experimental; PMID:23964689, PMID:25531177)
- Pseudomonas savastanoi pv. phaseolicola (strain 1448A / Race 6) (Pseudomonas syringae pv. phaseolicola (strain 1448A / Race 6)): PSPPH_1014, Renalase (Q48MT7; experimental; PMID:26016690)
- Mus musculus (Mouse): Rnls, Renalase (A7RDN6; by similarity)
- Pseudomonas syringae pv. tomato (strain ATCC BAA-871 / DC3000): PSPTO_1126, Renalase (Q888A4; by similarity)
- Rattus norvegicus (Rat): Rnls, Renalase (Q5U2W9; by similarity)

Literature: PMID:26016690, PMID:25531177, PMID:23964689
